Organism: Homo sapiens (part 1 of 2)

Steps (the source gives no order; links and order are inferred where one step's product is used by another), 759 in all:

Step 1: Transport
Equation: STXBP1 [plasma membrane] => STXBP1 [cytoplasm]
References, PMID: 14744865
Followed by: step 2

Step 2: Transport
Equation: STXBP1 [cytoplasm] => STXBP1 [plasma membrane]
References, PMID: 14744865
Followed by: step 1

Step 3: Transport
Equation: MAPK1 [cytoplasm] => MAPK1 [Nucleus]
References, PMID: 18268018, 12220502, 12149268
Followed by: step 4, step 5, step 6, step 7

Step 4: Phosphorylation
Equation: RPS6KA5 => RPS6KA5 {O-phospho-threonine at 581, O-phospho-serine at 360}
Takes place in: Nucleus
Enzyme or catalyst: MAPK1
References, PMID: 9687510

Step 5: Phosphorylation
Equation: KLF11 => KLF11 {O-phospho-serine at 166, O-phospho-serine at 111, O-phospho-serine at 124, O-phospho-threonine at 73}
Takes place in: Nucleus
Enzyme or catalyst: MAPK1
References, PMID: 12006497

Step 6: Phosphorylation
Equation: JUND => JUND {O-phospho-serine at 100}
Takes place in: Nucleus
Enzyme or catalyst: MAPK1
References, PMID: 14676207

Step 7: Phosphorylation
Equation: TGIF1 => TGIF1 {O-phospho-threonine at 364, O-phospho-threonine at 368}
Takes place in: Nucleus
Enzyme or catalyst: MAPK1
References, PMID: 11226163

Step 8: Transport
Equation: MAPK3 [cytoplasm] => MAPK3 [Nucleus]
References, PMID: 18268018, 20032199
Followed by: step 9, step 10

Step 9: Phosphorylation
Equation: TGIF1 => TGIF1 {O-phospho-threonine at 364, O-phospho-threonine at 368}
Takes place in: Nucleus
Enzyme or catalyst: MAPK3
References, PMID: 11226163

Step 10: Phosphorylation
Equation: JUND => JUND {O-phospho-serine at 100}
Takes place in: Nucleus
Enzyme or catalyst: MAPK3
References, PMID: 14676207

Step 11: Transport
Equation: FOXO1 [Nucleus] => FOXO1 [cytoplasm]
References, PMID: 11030146
Followed by: step 12

Step 12: Phosphorylation
Equation: FOXO1 => FOXO1 {O-phospho-threonine at 24}
Takes place in: cytoplasm

Step 13: Transport
Equation: SPG20 (SPART) [cytoplasm] => SPG20 (SPART) [Endosome]
References, PMID: 17332501
Followed by: step 14

Step 14: Ubiquitination
Equation: SPG20 (SPART) => SPG20 (SPART) {ubiquitinated lysine}
Takes place in: Endosome

Step 15: Transport
Equation: CAV1 [plasma membrane] => CAV1 [Endosome]
References, PMID: 19641024
Followed by: step 16

Step 16: Phosphorylation
Equation: CAV1 => CAV1 {O4'-phospho-tyrosine at 6, O4'-phospho-tyrosine at 14, O4'-phospho-tyrosine at 25}
Takes place in: Endosome

Step 17: Transport
Equation: APPL1 [plasma membrane] => APPL1 [cytoplasm]
References, PMID: 15016378
Followed by: step 18

Step 18: Transport
Equation: APPL1 [cytoplasm] => APPL1 [Nucleus]
References, PMID: 15016378

Step 19: Transport
Equation: SP1 [cytoplasm] => SP1 [Nucleus]
References, PMID: 19169273

Step 20: Transport
Equation: ARF4 [cytoplasm] => ARF4 [plasma membrane]
References, PMID: 12446727

Step 21: Binding
Participants: CAV1, PLD1
Takes place in: cytoplasm
References, PMID: 12429840, 10090765

Step 22: Binding
Participants: EGFR, MAPK1
Takes place in: cytoplasm
References, PMID: 12556561

Step 23: Binding
Participants: PLD2, CDK5
Takes place in: cytoplasm
References, PMID: 18625302

Step 24: Binding
Participants: MAP3K1, GRB2
Takes place in: cytoplasm
References, PMID: 9733714

Step 25: Binding
Participants: CASP9, MAPK1
Takes place in: cytoplasm
References, PMID: 12792650

Step 26: Binding
Participants: PRKAR1A, EGFR
Takes place in: cytoplasm
References, PMID: 9050991

Step 27: Binding
Participants: PIK3R1, CBL
Takes place in: cytoplasm
References, PMID: 8662998

Step 28: Binding
Participants: EGFR, GRB10 (RPY)
Takes place in: cytoplasm
References, PMID: 9006901

Step 29: Binding
Participants: WASL, SH3GL3
Takes place in: cytoplasm
References, PMID: 12477732

Step 30: Transport
Equation: PLCE1 [cytoplasm] => PLCE1 [plasma membrane]
References, PMID: 11022048

Step 31: Binding
Participants: MAP3K4, CDC42
Takes place in: cytoplasm
References, PMID: 9305638

Step 32: Binding
Participants: SHC1, SOS1
Takes place in: cytoplasm
References, PMID: 10675333

Step 33: Binding
Participants: ZNF259 (ZPR1), EEF1A1
Takes place in: Nucleus
References, PMID: 9852145

Step 34: Binding
Participants: SHC1, INPPL1
Takes place in: cytoplasm
References, PMID: 11349134

Step 35: Binding
Participants: SRC, GAB2
Takes place in: cytoplasm
References, PMID: 12464621

Step 36: Binding
Participants: PTPRR, MAPK3
Takes place in: cytoplasm
References, PMID: 9857190

Step 37: Binding
Participants: EPS15, AP2A1
Takes place in: Endosome
References, PMID: 9049247

Step 38: Binding
Participants: CEBPB, MYC
Takes place in: Nucleus
References, PMID: 12873812

Step 39: Binding
Participants: MAPK3, JUN
Takes place in: Nucleus
References, PMID: 14676207

Step 40: Binding
Participants: SHC1, EPS8
Takes place in: cytoplasm
References, PMID: 7791787

Step 41: Binding
Participants: STAT3, JAK2
Takes place in: cytoplasm
References, PMID: 15284024

Step 42: Binding
Participants: KRT18, EGFR
Takes place in: cytoplasm
References, PMID: 12577067

Step 43: Binding
Participants: RBBP7, APPL1
Takes place in: Nucleus
References, PMID: 15016378

Step 44: Transport
Equation: BCAR1 [cytoplasm] => BCAR1 [plasma membrane]
References, PMID: 10692442

Step 45: Binding
Participants: SHC1, AP2A1
Takes place in: cytoplasm
References, PMID: 11302736

Step 46: Binding
Participants: APPL1, MTA2
Takes place in: Nucleus
References, PMID: 15016378

Step 47: Binding
Participants: GRB14, MAP3K14
Takes place in: cytoplasm
References, PMID: 12853971

Step 48: Binding
Participants: MAP2K5, PRKCI
Takes place in: cytoplasm
References, PMID: 11158308

Step 49: Binding
Participants: DNM1, PLCG1
Takes place in: cytoplasm
References, PMID: 15252117

Step 50: Binding
Participants: EGFR, SH3BGRL
Takes place in: cytoplasm
References, PMID: 16729043

Step 51: Binding
Participants: DNM1, SH3GL3
Takes place in: cytoplasm
References, PMID: 12477732

Step 52: Binding
Participants: EGFR, GRB2
Takes place in: cytoplasm
References, PMID: 19531065, 20032199, 7518560, 12577067, 17991782

Step 53: Binding
Participants: TNIP1, MAPK1
Takes place in: cytoplasm
References, PMID: 12220502

Step 54: Binding
Participants: PRKCD, SP1
Takes place in: cytoplasm
References, PMID: 19169273

Step 55: Binding
Participants: GRB7, MAP3K14
Takes place in: cytoplasm
References, PMID: 12853971

Step 56: Binding
Participants: MAPK1, JUN
Takes place in: Nucleus
References, PMID: 14676207

Step 57: Binding
Participants: MAPK7, YWHAB
Takes place in: cytoplasm
References, PMID: 14679215

Step 58: Transport
Equation: EEF1A1 [cytoplasm] => EEF1A1 [Nucleus]
References, PMID: 9852145

Step 59: Binding
Participants: FOS, JUN
Takes place in: Nucleus
References, PMID: 10779323

Step 60: Binding
Participants: GRB10 (RPY), MAP3K14
Takes place in: cytoplasm
References, PMID: 12853971

Step 61: Binding
Participants: SRC, STAT3
Takes place in: cytoplasm
References, PMID: 14963038

Step 62: Binding
Participants: HRAS, RAF1
Takes place in: cytoplasm
References, PMID: 12173045, 19914712

Step 63: Binding
Participants: MAPK1, RPS6KA3
Takes place in: cytoplasm
References, PMID: 12832467

Step 64: Binding
Participants: ACTN4, RELA:NFKB1
Takes place in: Nucleus
Where:
  RELA:NFKB1 = complex of RELA, NFKB1
References, PMID: 18215660

Step 65: Binding
Participants: FAM59A (GAREM1), GRB2
Takes place in: cytoplasm
References, PMID: 19509291

Step 66: Binding
Participants: MAP3K1, SHC1
Takes place in: cytoplasm
References, PMID: 9733714

Step 67: Binding
Participants: EGFR, KRT8
Takes place in: cytoplasm
References, PMID: 12577067

Step 68: Binding
Participants: HIP1, HTT
Takes place in: cytoplasm
References, PMID: 12781365, 9147654

Step 69: Binding
Participants: TGIF1, HDAC1
Takes place in: cytoplasm
References, PMID: 11226163

Step 70: Binding
Participants: PLD1, PRKCA
Takes place in: cytoplasm
References, PMID: 11459228

Step 71: Binding
Participants: SNCA, MAPK1
Takes place in: cytoplasm
References, PMID: 11279280

Step 72: Binding
Participants: MAPK3, MAP2K2
Takes place in: cytoplasm
References, PMID: 8226933

Step 73: Binding
Participants: MAP2K5, PRKCZ
Takes place in: cytoplasm
References, PMID: 11158308

Step 74: Binding
Participants: RGS16, EGFR
Takes place in: cytoplasm
References, PMID: 11602604

Step 75: Transport
Equation: STAT5A [cytoplasm] => STAT5A [Nucleus]
References, PMID: 10358079

Step 76: Binding
Participants: CBLC, EGFR
Takes place in: cytoplasm
References, PMID: 10362357

Step 77: Binding
Participants: MAPK3, RPS6KA3
Takes place in: cytoplasm
References, PMID: 12832467

Step 78: Binding
Participants: EGFR, NCK2
Takes place in: cytoplasm
References, PMID: 9843575

Step 79: Binding
Participants: EGFR, CBLB
Takes place in: cytoplasm
References, PMID: 10086340

Step 80: Binding
Participants: GAB1, GRB2
Takes place in: cytoplasm
References, PMID: 8596638

Step 81: Binding
Participants: EGFR, ARF4
Takes place in: cytoplasm
References, PMID: 12446727

Step 82: Binding
Participants: MAP2K1, RAF1
Takes place in: cytoplasm
References, PMID: 9677429

Step 83: Binding
Participants: CRK, CBLC
Takes place in: cytoplasm
References, PMID: 10362357

Step 84: Binding
Participants: RAC1, STAT3
Takes place in: cytoplasm
References, PMID: 11021801

Step 85: Binding
Participants: SHC1, SRC
Takes place in: cytoplasm
References, PMID: 10971656

Step 86: Transport
Equation: FLOT1 [plasma membrane] => FLOT1 [Endosome]
References, PMID: 19318123

Step 87: Binding
Participants: EGFR, KRT17
Takes place in: cytoplasm
References, PMID: 12577067

Step 88: Binding
Participants: EGFR, MAP2K1
Takes place in: cytoplasm
References, PMID: 12556561

Step 89: Binding
Participants: EGFR, PITPNA
Takes place in: cytoplasm
References, PMID: 7761838

Step 90: Binding
Participants: NCK2, PAK1
Takes place in: cytoplasm
References, PMID: 10026169

Step 91: Binding
Participants: RASA1, EGFR
Takes place in: cytoplasm
References, PMID: 1633149

Step 92: Binding
Participants: PTPN5, MAPK3
Takes place in: cytoplasm
References, PMID: 9857190

Step 93: Binding
Participants: RIN1, RAB5A
Takes place in: cytoplasm
References, PMID: 19723633

Step 94: Binding
Participants: NCK1, EGFR
Takes place in: cytoplasm
References, PMID: 9843575

Step 95: Binding
Participants: FAM59A (GAREM1), GAB1:EGFR
Takes place in: cytoplasm
Where:
  GAB1:EGFR = complex of GAB1, EGFR
References, PMID: 19509291

Step 96: Binding
Participants: RELA, NFKB1
Takes place in: Nucleus
References, PMID: 20110362

Step 97: Binding
Participants: SOS1:GRB2, SHC1:EGFR
Takes place in: cytoplasm
Where:
  SOS1:GRB2 = complex of SOS1, GRB2
  SHC1:EGFR = complex of SHC1, EGFR
References, PMID: 9544989

Step 98: Transport
Equation: ELF3 [cytoplasm] => ELF3 [Nucleus]
References, PMID: 1651323

Step 99: Binding
Participants: SHC1, PIK3R2
Takes place in: cytoplasm
References, PMID: 8662998

Step 100: Transport
Equation: SMAD3 [cytoplasm] => SMAD3 [Nucleus]
References, PMID: 10197981

Step 101: Transport
Equation: STAT3 [cytoplasm] => STAT3 [Nucleus]
References, PMID: 12628925

Step 102: Binding
Participants: MAPK3, RPS6KA1
Takes place in: cytoplasm
References, PMID: 12832467

Step 103: Binding
Participants: REPS2, GRB2
Takes place in: cytoplasm
References, PMID: 9422736

Step 104: Transport
Equation: EGF [plasma membrane] => EGF [Nucleus]
References, PMID: 3012531

Step 105: Binding
Participants: ELK1, MAPK3
Takes place in: cytoplasm
References, PMID: 8586671

Step 106: Binding
Participants: RFXANK, RAF1
Takes place in: cytoplasm
References, PMID: 10329666

Step 107: Binding
Participants: DNM1, SRC
Takes place in: cytoplasm
References, PMID: 9539797, 11956154

Step 108: Binding
Participants: MAP2K1, MAP3K1
Takes place in: cytoplasm
References, PMID: 8385802

Step 109: Binding
Participants: EGFR, SOCS1
Takes place in: cytoplasm
References, PMID: 12070153

Step 110: Binding
Participants: EGFR, PRKCA
Takes place in: cytoplasm
References, PMID: 12878187

Step 111: Binding
Participants: PEBP1, MAPK1
Takes place in: cytoplasm
References, PMID: 10757792

Step 112: Transport
Equation: GAB1 [cytoplasm] => GAB1 [plasma membrane]
References, PMID: 10648629

Step 113: Binding
Participants: WNK1, MAP3K2
Takes place in: cytoplasm
References, PMID: 14681216

Step 114: Binding
Participants: CBLB, GRB2
Takes place in: cytoplasm
References, PMID: 10086340

Step 115: Binding
Participants: MAP2K1, MAPK14
Takes place in: cytoplasm
References, PMID: 12697810

Step 116: Transport
Equation: SFPQ [Nucleus] => SFPQ [cytoplasm]
References, PMID: 19439179

Step 117: Binding
Participants: NCK1, DOK2
Takes place in: cytoplasm
References, PMID: 10428862

Step 118: Binding
Participants: EPPK1, EGFR
Takes place in: cytoplasm
References, PMID: 12577067

Step 119: Binding
Participants: PIK3R1, CBLB
Takes place in: cytoplasm
References, PMID: 10086340

Step 120: Binding
Participants: SRC, CAV2
Takes place in: cytoplasm
References, PMID: 15504032

Step 121: Binding
Participants: SOS1, NCK2
Takes place in: cytoplasm
References, PMID: 10026169

Step 122: Transport
Equation: NFKB1 [cytoplasm] => NFKB1 [Nucleus]
References, PMID: 18215660

Step 123: Transport
Equation: EPS15 [cytoplasm] => EPS15 [plasma membrane]
References, PMID: 17332501, 15465819

Step 124: Binding
Participants: REPS1, GRB2
Takes place in: cytoplasm
References, PMID: 9395447

Step 125: Binding
Participants: RASA1, CAV2
Takes place in: cytoplasm
References, PMID: 15504032

Step 126: Binding
Participants: CBLC, SPRY2
Takes place in: cytoplasm
References, PMID: 12234920

Step 127: Binding
Participants: PTPN11, GAB2
Takes place in: cytoplasm
References, PMID: 10973965

Step 128: Binding
Participants: CAV1, EGFR
Takes place in: cytoplasm
References, PMID: 19483462, 10781609

Step 129: Binding
Participants: PDPK1, AKT1
Takes place in: cytoplasm
References, PMID: 18662999

Step 130: Binding
Participants: REPS2, ASAP1
Takes place in: cytoplasm
References, PMID: 12149250

Step 131: Binding
Participants: PDPK1, CC2D1A
Takes place in: cytoplasm
References, PMID: 18662999

Step 132: Transport
Equation: RPS6KA3 [cytoplasm] => RPS6KA3 [Nucleus]
References, PMID: 10436156

Step 133: Binding
Participants: EGFR, EPS8
Takes place in: cytoplasm
References, PMID: 7532293

Step 134: Transport
Equation: SMAD2 [cytoplasm] => SMAD2 [Nucleus]
References, PMID: 10197981

Step 135: Binding
Participants: EGFR, CC2D1A
Takes place in: cytoplasm
References, PMID: 18662999

Step 136: Binding
Participants: RAC1, MAP3K1
Takes place in: cytoplasm
References, PMID: 9305638

Step 137: Binding
Participants: EGFR, EGF
Takes place in: extracellular region
References, PMID: 19531499, 8639530, 1856216, 3494473, 19336395, 9029149

Step 138: Binding
Participants: PTPRR, MAPK1
Takes place in: cytoplasm
References, PMID: 9857190

Step 139: Binding
Participants: PIK3C2B, EGFR
Takes place in: cytoplasm
References, PMID: 11533253

Step 140: Binding
Participants: EGFR, SRC
Takes place in: cytoplasm
References, PMID: 10075741, 18448311

Step 141: Transport
Equation: ZNF259 (ZPR1) [cytoplasm] => ZNF259 (ZPR1) [Nucleus]
References, PMID: 9852145

Step 142: Binding
Participants: SHC1, CBL
Takes place in: cytoplasm
References, PMID: 8662998

Step 143: Binding
Participants: INPPL1, PPP2R3A
Takes place in: cytoplasm
References, PMID: 19825976

Step 144: Binding
Participants: RASA1, DOK2
Takes place in: cytoplasm
References, PMID: 10428862

Step 145: Binding
Participants: EGFR, CBL
Takes place in: cytoplasm
References, PMID: 19531499, 19173594, 17182860, 19531065, 8662998, 18045238

Step 146: Binding
Participants: FRS2, GRB2
Takes place in: cytoplasm
References, PMID: 12974390

Step 147: Binding
Participants: NEDD4, TNK2
Takes place in: cytoplasm
References, PMID: 20086093

Step 148: Binding
Participants: CAV1, MAPK1
Takes place in: cytoplasm
References, PMID: 12388423

Step 149: Transport
Equation: RELA [cytoplasm] => RELA [Nucleus]
References, PMID: 18215660

Step 150: Transport
Equation: SLC5A5 [cytoplasm] => SLC5A5 [plasma membrane]
References, PMID: 18997042

Step 151: Binding
Participants: VAV2, EGFR
Takes place in: cytoplasm
References, PMID: 10938113, 10618391

Step 152: Binding
Participants: STAT3, PIAS3
Takes place in: cytoplasm
References, PMID: 19903771, 19569236

Step 153: Binding
Participants: SIAH2, PLCE1
Takes place in: cytoplasm
References, PMID: 17998205

Step 154: Binding
Participants: SHC1, PIK3R1
Takes place in: cytoplasm
References, PMID: 8662998

Step 155: Binding
Participants: RBBP7, APPL2
Takes place in: Nucleus
References, PMID: 15016378

Step 156: Binding
Participants: SOS1, NCK1
Takes place in: cytoplasm
References, PMID: 10026169

Step 157: Binding
Participants: APPL2, MTA2
Takes place in: Nucleus
References, PMID: 15016378

Step 158: Binding
Participants: MAPK3, MAPK14
Takes place in: cytoplasm
References, PMID: 12697810

Step 159: Transport
Equation: INPPL1:PPP2R3A [cytoplasm] => INPPL1:PPP2R3A [plasma membrane]
Where:
  INPPL1:PPP2R3A = complex of INPPL1, PPP2R3A
References, PMID: 19825976

Step 160: Binding
Participants: KRT7, EGFR
Takes place in: cytoplasm
References, PMID: 12577067

Step 161: Binding
Participants: CAV1, MAPK3
Takes place in: cytoplasm
References, PMID: 12388423

Step 162: Binding
Participants: STXBP1, PLD2
Takes place in: cytoplasm
References, PMID: 14744865

Step 163: Binding
Participants: MAP3K1, HRAS
Takes place in: cytoplasm
References, PMID: 7744823

Step 164: Binding
Participants: EGFR:CC2D1A, PDPK1:AKT1
Takes place in: cytoplasm
Where:
  EGFR:CC2D1A = complex of EGFR, CC2D1A
  PDPK1:AKT1 = complex of PDPK1, AKT1
References, PMID: 18662999

Step 165: Binding
Participants: PLCG1, PLD2
Takes place in: cytoplasm
References, PMID: 12646582

Step 166: Binding
Participants: EGFR, VAV1
Takes place in: cytoplasm
References, PMID: 10938113

Step 167: Binding
Participants: STAT5B, STAT3
Takes place in: cytoplasm
References, PMID: 10558875

Step 168: Binding
Participants: SHC1, GRB2
Takes place in: cytoplasm
References, PMID: 16729043, 12577067

Step 169: Transport
Equation: SLC12A7 [cytoplasm] => SLC12A7 [plasma membrane]
References, PMID: 19887603

Step 170: Transport
Equation: PAK1 [cytoplasm] => PAK1 [plasma membrane]
References, PMID: 18354494

Step 171: Transport
Equation: CLTC [cytoplasm] => CLTC [plasma membrane]
References, PMID: 18363968

Step 172: Binding
Participants: ZNF259 (ZPR1), EGFR
Takes place in: cytoplasm
References, PMID: 8650580

Step 173: Binding
Participants: EPN1, AP2A1
Takes place in: Endosome
References, PMID: 9723620

Step 174: Binding
Participants: PRKCA, PLD2
Takes place in: cytoplasm
References, PMID: 11459228

Step 175: Binding
Participants: MAP2K2, MAPK1
Takes place in: cytoplasm
References, PMID: 11823456

Step 176: Binding
Participants: WNK1, MAP3K3
Takes place in: cytoplasm
References, PMID: 14681216

Step 177: Binding
Participants: ELK1, MAPK1
Takes place in: cytoplasm
References, PMID: 11279280, 8586671

Step 178: Binding
Participants: EGFR, STAT5B
Takes place in: cytoplasm
References, PMID: 10558875

Step 179: Binding
Participants: EGFR, PTPN11
Takes place in: cytoplasm
References, PMID: 7673163

Step 180: Binding
Participants: ACTN4, NFKB1:RELA
Takes place in: cytoplasm
Where:
  NFKB1:RELA = complex of NFKB1, RELA
References, PMID: 18215660

Step 181: Transport
Equation: PRKCA [cytoplasm] => PRKCA [plasma membrane]
References, PMID: 12878187

Step 182: Binding
Participants: NCK1, PAK1
Takes place in: cytoplasm
References, PMID: 10026169

Step 183: Binding
Participants: CDC42, MAP3K1
Takes place in: cytoplasm
References, PMID: 9305638

Step 184: Binding
Participants: EPS15L1, EPN1
Takes place in: Endosome
References, PMID: 9723620

Step 185: Binding
Participants: MAPK8, MAP2K7
Takes place in: cytoplasm
References, PMID: 10506143

Step 186: Binding
Participants: MAP2K5, MAP3K3
Takes place in: cytoplasm
References, PMID: 10593883

Step 187: Binding
Participants: PRKAR1A, GRB2
Takes place in: cytoplasm
References, PMID: 9050991

Step 188: Binding
Participants: EGFR, VAV3
Takes place in: cytoplasm
References, PMID: 10938113

Step 189: Binding
Participants: SH2D2A, MAP3K2
Takes place in: cytoplasm
References, PMID: 12640115

Step 190: Binding
Participants: EPS8, ABI1
Takes place in: cytoplasm
References, PMID: 11099046

Step 191: Binding
Participants: PTPRR, MAPK7
Takes place in: cytoplasm
References, PMID: 12042304

Step 192: Binding
Participants: EGFR, INPPL1
Takes place in: cytoplasm
References, PMID: 11349134

Step 193: Binding
Participants: SH3KBP1, SH3GL2
Takes place in: cytoplasm
References, PMID: 11894095

Step 194: Binding
Participants: PTPN5, MAPK1
Takes place in: cytoplasm
References, PMID: 9857190

Step 195: Transport
Equation: MAP2K1 [cytoplasm] => MAP2K1 [Nucleus]
References, PMID: 11753637

Step 196: Binding
Participants: GAB1, PIK3CG:PIK3R3:PIK3R1:PIK3R2:PIK3CB:PIK3CD
Takes place in: cytoplasm
Where:
  PIK3CG:PIK3R3:PIK3R1:PIK3R2:PIK3CB:PIK3CD = complex of PIK3CG, PIK3R3, PIK3R1, PIK3R2, PIK3CB, PIK3CD, PIK3CA
References, PMID: 8596638

Step 197: Binding
Participants: MYC, CEBPA
Takes place in: Nucleus
References, PMID: 12873812

Step 198: Binding
Participants: PLCG1, VAV3
Takes place in: cytoplasm
References, PMID: 11094073

Step 199: Binding
Participants: SOCS3, RASA1
Takes place in: cytoplasm
References, PMID: 11331873

Step 200: Binding
Participants: PIK3R1, GAB2
Takes place in: cytoplasm
References, PMID: 10973965

Step 201: Binding
Participants: CTNND1, PTPN6
Takes place in: cytoplasm
References, PMID: 10835420

Step 202: Transport
Equation: SH2D3C [cytoplasm] => SH2D3C [plasma membrane]
References, PMID: 10692442

Step 203: Binding
Participants: PPP2R3A, EGFR
Takes place in: cytoplasm
References, PMID: 19825976

Step 204: Binding
Participants: MAP2K5, MAPK7
Takes place in: cytoplasm
References, PMID: 14583600, 10473620

Step 205: Binding
Participants: EGFR, ATXN2
Takes place in: cytoplasm
References, PMID: 18602463

Step 206: Binding
Participants: STAT5A, SRC
Takes place in: cytoplasm
References, PMID: 10358079

Step 207: Binding
Participants: FLOT1, FLOT2
Takes place in: plasma membrane
References, PMID: 19318123

Step 208: Transport
Equation: STAT2 [cytoplasm] => STAT2 [Nucleus]
References, PMID: 9950769

Step 209: Binding
Participants: EGFR, SNRPD2
Takes place in: cytoplasm
References, PMID: 12577067

Step 210: Binding
Participants: EGFR, PLD2
Takes place in: cytoplasm
References, PMID: 9837959

Step 211: Binding
Participants: SHC1, SOS2
Takes place in: cytoplasm
References, PMID: 10675333

Step 212: Binding
Participants: ERRFI1, EGFR
Takes place in: cytoplasm
References, PMID: 11843178

Step 213: Binding
Participants: EGFR, PTPN1
Takes place in: cytoplasm
References, PMID: 18253097, 9050838

Step 214: Binding
Participants: EGFR, MAP3K14
Takes place in: cytoplasm
References, PMID: 11116146

Step 215: Transport
Equation: FLOT2 [plasma membrane] => FLOT2 [Endosome]
References, PMID: 19318123, 17213334

Step 216: Binding
Participants: RIPK1, EGFR
Takes place in: cytoplasm
References, PMID: 11116146

Step 217: Binding
Participants: PTPN12, JAK2
Takes place in: cytoplasm
References, PMID: 11731619

Step 218: Binding
Participants: PEBP1, RAF1
Takes place in: cytoplasm
References, PMID: 10757792

Step 219: Binding
Participants: CSK, EGFR
Takes place in: cytoplasm
References, PMID: 16729043

Step 220: Binding
Participants: FRS2, PTPN11
Takes place in: cytoplasm
References, PMID: 12974390

Step 221: Binding
Participants: EPS15, EGFR
Takes place in: cytoplasm
References, PMID: 9049247

Step 222: Binding
Participants: PIK3R2, CBL
Takes place in: cytoplasm
References, PMID: 8662998

Step 223: Binding
Participants: PKN2, NCK1
Takes place in: cytoplasm
References, PMID: 10026169

Step 224: Transport
Equation: EGF [plasma membrane] => EGF [cytoplasm]
References, PMID: 3012531

Step 225: Binding
Participants: STXBP1, PLD1
Takes place in: cytoplasm
References, PMID: 14744865

Step 226: Binding
Participants: SRC, PTPN23
Takes place in: cytoplasm
References, PMID: 18835089

Step 227: Binding
Participants: CRK, EGFR
Takes place in: cytoplasm
References, PMID: 9642287

Step 228: Binding
Participants: PLCG1, CBL
Takes place in: cytoplasm
References, PMID: 12803489

Step 229: Transport
Equation: CTBP1 [cytoplasm] => CTBP1 [plasma membrane]
References, PMID: 18354494

Step 230: Transport
Equation: EGFR [plasma membrane] => EGFR [Endosome]
References, PMID: 19531065, 19637756, 18854019, 12230472, 19723633

Step 231: Binding
Participants: STAT1, JAK1
Takes place in: cytoplasm
References, PMID: 15284024

Step 232: Transport
Equation: DUSP1 [cytoplasm] => DUSP1 [Nucleus]
References, PMID: 12503606

Step 233: Transport
Equation: IL17RD [plasma membrane] => IL17RD [Endosome]
References, PMID: 18096367

Step 234: Binding
Participants: SOS1, GRB2
Takes place in: cytoplasm
References, PMID: 10362652, 11726515

Step 235: Binding
Participants: PLCG1, GIT1
Takes place in: cytoplasm
References, PMID: 14523024

Step 236: Binding
Participants: RAB5A, USP6NL
Takes place in: cytoplasm
References, PMID: 11099046

Step 237: Binding
Participants: PEBP1, MAP2K1
Takes place in: cytoplasm
References, PMID: 10757792

Step 238: Binding
Participants: GRB2, TNK2
Takes place in: cytoplasm
References, PMID: 11394904

Step 239: Binding
Participants: RIPK1:MAP3K14, EGFR
Takes place in: cytoplasm
Where:
  RIPK1:MAP3K14 = complex of RIPK1, MAP3K14
References, PMID: 11116146

Step 240: Binding
Participants: SOS1, PLCG1
Takes place in: cytoplasm
References, PMID: 10913276

Step 241: Transport
Equation: ARHGEF4 [cytoplasm] => ARHGEF4 [plasma membrane]
References, PMID: 18653540

Step 242: Binding
Participants: PTPN6, EGFR
Takes place in: cytoplasm
References, PMID: 7673163

Step 243: Binding
Participants: SP1, JUN
Takes place in: Nucleus
References, PMID: 10973489

Step 244: Transport
Equation: AKT1 [cytoplasm] => AKT1 [plasma membrane]
References, PMID: 18587642

Step 245: Binding
Participants: MAPK8, CRK
Takes place in: cytoplasm
References, PMID: 11432831

Step 246: Binding
Participants: DOK2, EGFR
Takes place in: cytoplasm
References, PMID: 10508618

Step 247: Binding
Participants: RASA1, HTT
Takes place in: cytoplasm
References, PMID: 9079622

Step 248: Binding
Participants: EGFR, ATP5C1 (ATP5F1C):VAV2:SOS2:PIK3R1:ERRFI1:CBL
Takes place in: cytoplasm
Where:
  ATP5C1 (ATP5F1C):VAV2:SOS2:PIK3R1:ERRFI1:CBL = complex of ATP5C1 (ATP5F1C), VAV2, SOS2, PIK3R1, ERRFI1, CBL, PIK3R2, MT-CO2 (COX2), EGF, ACTA2, YWHAZ, SOS1, SHC1, CBLB, GRB2, SNRPD2, UBB
References, PMID: 19531499

Step 249: Transport
Equation: ACTN4 [cytoplasm] => ACTN4 [Nucleus]
References, PMID: 18215660

Step 250: Binding
Participants: STAT5A, EGFR
Takes place in: cytoplasm
References, PMID: 10358079

Step 251: Binding
Participants: CASP9, MAPK3
Takes place in: cytoplasm
References, PMID: 12792650

Step 252: Binding
Participants: PTPN11, GRB2
Takes place in: cytoplasm
References, PMID: 10973965, 8702859

Step 253: Binding
Participants: VAV3, PIK3R1
Takes place in: cytoplasm
References, PMID: 11094073

Step 254: Binding
Participants: RPS6KA2, MAPK1
Takes place in: cytoplasm
References, PMID: 12832467

Step 255: Binding
Participants: STAT1, EGFR
Takes place in: cytoplasm
References, PMID: 12070153

Step 256: Transport
Equation: PLD1 [cytoplasm] => PLD1 [plasma membrane]
References, PMID: 12429840

Step 257: Binding
Participants: CRK, REPS1
Takes place in: cytoplasm
References, PMID: 9395447

Step 258: Binding
Participants: CAV1, DNM1
Takes place in: cytoplasm
References, PMID: 11956154

Step 259: Binding
Participants: GAB2, GRB2
Takes place in: cytoplasm
References, PMID: 10973965

Step 260: Binding
Participants: STAT1, SRC
Takes place in: cytoplasm
References, PMID: 10358079

Step 261: Transport
Equation: FLOT1:FLOT2 [plasma membrane] => FLOT2:FLOT1 [Endosome]
Where:
  FLOT1:FLOT2 = complex of FLOT1, FLOT2
  FLOT2:FLOT1 = complex of FLOT2, FLOT1
References, PMID: 19318123

Step 262: Binding
Participants: PLCG1, SRC
Takes place in: cytoplasm
References, PMID: 18594017

Step 263: Binding
Participants: SH3KBP1, ASAP1
Takes place in: cytoplasm
References, PMID: 15090612

Step 264: Binding
Participants: EGFR
Takes place in: plasma membrane
References, PMID: 19531499, 8639530, 1856216, 3257758, 2783412, 3494473, 1988447

Step 265: Binding
Participants: SOCS3, EGFR
Takes place in: cytoplasm
References, PMID: 12070153

Step 266: Binding
Participants: CDH1, CAV1
Takes place in: plasma membrane
References, PMID: 19641024

Step 267: Transport
Equation: SNX5 [Endosome] => SNX5 [plasma membrane]
References, PMID: 18854019, 15561769

Step 268: Binding
Participants: PTPN12, GRB2
Takes place in: cytoplasm
References, PMID: 9135065

Step 269: Binding
Participants: GRB2, HTT
Takes place in: cytoplasm
References, PMID: 9079622

Step 270: Transport
Equation: TP53 [cytoplasm] => TP53 [plasma membrane]
References, PMID: 18363968

Step 271: Binding
Participants: MAP2K1, MAPK1
Takes place in: cytoplasm
References, PMID: 11823456

Step 272: Binding
Participants: HRAS, RALGDS
Takes place in: cytoplasm
References, PMID: 8550624

Step 273: Transport
Equation: PLCG2 [cytoplasm] => PLCG2 [plasma membrane]
References, PMID: 11331309

Step 274: Binding
Participants: CRK, CBL
Takes place in: cytoplasm
References, PMID: 8662998

Step 275: Transport
Equation: EGFR [plasma membrane] => EGFR [Nucleus]
References, PMID: 11533659

Step 276: Binding
Participants: SPRY2, CBL
Takes place in: cytoplasm
References, PMID: 12815057

Step 277: Binding
Participants: PIK3R1, PTPN11
Takes place in: cytoplasm
References, PMID: 10973965

Step 278: Binding
Participants: STAT3, PTK2B
Takes place in: cytoplasm
References, PMID: 14963038

Step 279: Binding
Participants: ABI1, CBL
Takes place in: cytoplasm
References, PMID: 17395426

Step 280: Binding
Participants: MAP2K3, MAPK3
Takes place in: cytoplasm
References, PMID: 8226933

Step 281: Binding
Participants: SH3KBP1, CBL
Takes place in: cytoplasm
References, PMID: 11894095

Step 282: Binding
Participants: PTK6, EGFR
Takes place in: cytoplasm
References, PMID: 8940083, 11114724

Step 283: Binding
Participants: PKN2, NCK2
Takes place in: cytoplasm
References, PMID: 10026169

Step 284: Binding
Participants: PIK3R1, GRB2
Takes place in: cytoplasm
References, PMID: 8662998

Step 285: Binding
Participants: MAPK1, RPS6KA1
Takes place in: cytoplasm
References, PMID: 12832467

Step 286: Binding
Participants: NCK1, CAV2
Takes place in: cytoplasm
References, PMID: 15504032

Step 287: Transport
Equation: CDH1 [plasma membrane] => CDH1 [Endosome]
References, PMID: 19641024

Step 288: Binding
Participants: REPS2, RALBP1
Takes place in: cytoplasm
References, PMID: 9422736

Step 289: Binding
Participants: CAV1, GRB7
Takes place in: cytoplasm
References, PMID: 11075810

Step 290: Binding
Participants: RPS6KA2, MAPK3
Takes place in: cytoplasm
References, PMID: 12832467

Step 291: Binding
Participants: STAT1, STAT3
Takes place in: Nucleus
References, PMID: 12070153

Step 292: Binding
Participants: GAB1, PLCG1
Takes place in: cytoplasm
References, PMID: 8596638

Step 293: Binding
Participants: PLSCR1, EGFR
Takes place in: cytoplasm
References, PMID: 12009895, 12871937

Step 294: Binding
Participants: CRKL, CBL
Takes place in: cytoplasm
References, PMID: 8662998

Step 295: Binding
Participants: CBLC, GRB2
Takes place in: cytoplasm
References, PMID: 10086340

Step 296: Binding
Participants: MAP3K4, RAC1
Takes place in: cytoplasm
References, PMID: 9305638

Step 297: Binding
Participants: EGFR, PLEC
Takes place in: cytoplasm
References, PMID: 12577067

Step 298: Binding
Participants: GAB1, PTPN11
Takes place in: cytoplasm
References, PMID: 8596638, 10788507

Step 299: Binding
Participants: TNK2, EGFR
Takes place in: cytoplasm
References, PMID: 17182860

Step 300: Transport
Equation: STAT1 [cytoplasm] => STAT1 [Nucleus]
References, PMID: 9312905

Step 301: Binding
Participants: VAV2:KRT7:AP2B1:KRT18:CD59:PTPN11, EGFR
Takes place in: cytoplasm
Where:
  VAV2:KRT7:AP2B1:KRT18:CD59:PTPN11 = complex of VAV2, KRT7, AP2B1, KRT18, CD59, PTPN11, KRT17, RACGAP1, SOS1, SMU1, SHC1, IQGAP1, EPPK1, VAV3, MPRIP, AP2A1, KRT8, AP2S1, CBLB, GRB2, HIST3H3 (H3-4), PLEC, SNRPD2
References, PMID: 12577067

Step 302: Transport
Equation: SHC1 [cytoplasm] => SHC1 [plasma membrane]
References, PMID: 9544989

Step 303: Binding
Participants: STAT3, EGFR
Takes place in: cytoplasm
References, PMID: 20032199

Step 304: Binding
Participants: SRC, PTK2B
Takes place in: cytoplasm
References, PMID: 14963038

Step 305: Binding
Participants: GRIM19 (NDUFA13), STAT3
Takes place in: cytoplasm
References, PMID: 12628925

Step 306: Binding
Participants: PLD1, EGFR
Takes place in: cytoplasm
References, PMID: 11459228

Step 307: Binding
Participants: CBL, GRB2
Takes place in: cytoplasm
References, PMID: 8662998

Step 308: Binding
Participants: RAF1, AKT1
Takes place in: cytoplasm
References, PMID: 10576742

Step 309: Binding
Participants: FOS, JUND
Takes place in: Nucleus
References, PMID: 12193410

Step 310: Transport
Equation: PLCG1 [cytoplasm] => PLCG1 [plasma membrane]
References, PMID: 11331309

Step 311: Binding
Participants: PLCG1, PITPNA
Takes place in: cytoplasm
References, PMID: 7761838

Step 312: Binding
Participants: PPP1R12A, YWHAB
Takes place in: cytoplasm
References, PMID: 18094049

Step 313: Binding
Participants: EPS8, USP6NL
Takes place in: cytoplasm
References, PMID: 11099046, 8700527

Step 314: Binding
Participants: IL17RD, EGFR
Takes place in: plasma membrane
References, PMID: 18096367

Step 315: Binding
Participants: PRKCD, SHC1:EGFR
Takes place in: cytoplasm
References, PMID: 17956904

Step 316: Transport
Equation: SERPINB3 [cytoplasm] => SERPINB3 [plasma membrane]
References, PMID: 18395003

Step 317: Transport
Equation: RAF1 [cytoplasm] => RAF1 [plasma membrane]
References, PMID: 8662667

Step 318: Binding
Participants: ADRBK1 (GRK2), EGFR
Takes place in: plasma membrane
References, PMID: 18463167

Step 319: Binding
Participants: JAK1, STAT3
Takes place in: cytoplasm
References, PMID: 15284024

Step 320: Binding
Participants: SHC1, PLSCR1
Takes place in: cytoplasm
References, PMID: 12009895, 12871937

Step 321: Binding
Participants: MAP2K1, MAPK3
Takes place in: cytoplasm
References, PMID: 8226933

Step 322: Binding
Participants: PLCG1, EGFR
Takes place in: cytoplasm
References, PMID: 7805859

Step 323: Binding
Participants: SHC1, CEACAM1
Takes place in: cytoplasm
References, PMID: 15467833

Step 324: Transport
Equation: APPL2 [plasma membrane] => APPL2 [cytoplasm]
References, PMID: 15016378

Step 325: Binding
Participants: CDC42, TNK2
Takes place in: cytoplasm
References, PMID: 11394904

Step 326: Transport
Equation: MAP3K2 [cytoplasm] => MAP3K2 [Nucleus]
References, PMID: 15075238

Step 327: Binding
Participants: FRS2, EGFR
Takes place in: cytoplasm
References, PMID: 12974390

Step 328: Binding
Participants: STAT1, JAK2
Takes place in: cytoplasm
References, PMID: 15284024

Step 329: Binding
Participants: CRK, GRB2
Takes place in: cytoplasm
References, PMID: 8810325

Step 330: Binding
Participants: MAPK14, MAPK1
Takes place in: cytoplasm
References, PMID: 12697810

Step 331: Transport
Equation: PIAS3 [cytoplasm] => PIAS3 [Nucleus]
References, PMID: 19903771

Step 332: Binding
Participants: SHC1, EGFR
Takes place in: cytoplasm
References, PMID: 9544989

Step 333: Transport
Equation: SPRY2 [cytoplasm] => SPRY2 [plasma membrane]
References, PMID: 10887178

Step 334: Binding
Participants: PIK3C2B, GRB2
Takes place in: cytoplasm
References, PMID: 11533253

Step 335: Binding
Participants: RALBP1, RALB
Takes place in: cytoplasm
References, PMID: 9422736

Step 336: Transport
Equation: PTPN6 [cytoplasm] => PTPN6 [Nucleus]
References, PMID: 15578567

Step 337: Binding
Participants: FAM59A (GAREM1), PTPN11
Takes place in: cytoplasm
References, PMID: 19509291

Step 338: Transport
Equation: SH3GL2 [cytoplasm] => SH3GL2 [Endosome]
References, PMID: 14684745

Step 339: Binding
Participants: GJA1, MAPK7
Takes place in: cytoplasm
References, PMID: 12637502

Step 340: Binding
Participants: FAM59A (GAREM1):GRB2, EGFR
Takes place in: cytoplasm
Where:
  FAM59A (GAREM1):GRB2 = complex of FAM59A (GAREM1), GRB2
References, PMID: 19509291

Step 341: Binding
Participants: EGFR, HTT
Takes place in: cytoplasm
References, PMID: 9079622

Step 342: Binding
Participants: SOS1, CRK
Takes place in: cytoplasm
References, PMID: 8810325

Step 343: Phosphorylation
Equation: DOCK1 => DOCK1 {O4'-phospho-tyrosine at 1811}
Takes place in: cytoplasm

Step 344: Phosphorylation
Equation: COL17A1 => COL17A1 {O4'-phospho-tyrosine at 40, O4'-phospho-tyrosine at 396, O4'-phospho-tyrosine at 64}
Takes place in: cytoplasm

Step 345: Phosphorylation
Equation: PTPN18 => PTPN18 {O4'-phospho-tyrosine at 389}
Takes place in: cytoplasm

Step 346: Phosphorylation
Equation: SIRPA => SIRPA {O4'-phospho-tyrosine at 496}
Takes place in: cytoplasm

Step 347: Phosphorylation
Equation: RASA1 => RASA1 {O4'-phospho-tyrosine at 460}
Takes place in: cytoplasm
Enzyme or catalyst: EGFR
References, PMID: 1850098

Step 348: Phosphorylation
Equation: PHLPP1 => PHLPP1 {O4'-phospho-tyrosine at 1200}

Step 349: Phosphorylation
Equation: RPS2 => RPS2 {O4'-phospho-tyrosine at 133}

Step 350: Phosphorylation
Equation: PLEKHA6 => PLEKHA6 {O4'-phospho-tyrosine at 492}
Takes place in: cytoplasm

Step 351: Phosphorylation
Equation: CTNND1 => CTNND1 {O4'-phospho-tyrosine at 280, O4'-phospho-tyrosine at 213, O4'-phospho-tyrosine at 174, O4'-phospho-tyrosine at 904, O4'-phospho-tyrosine at 96, O4'-phospho-tyrosine at 248, O4'-phospho-tyrosine at 321, O4'-phospho-tyrosine at 193, O4'-phospho-tyrosine at 334, O4'-phospho-tyrosine at 257, O4'-phospho-tyrosine at 228}
Takes place in: cytoplasm

Step 352: Phosphorylation
Equation: SOS2 => SOS2 {phosphorylated}
Takes place in: cytoplasm

Step 353: Phosphorylation
Equation: SDC3 => SDC3 {O4'-phospho-tyrosine at 441}

Step 354: Phosphorylation
Equation: ERBB2 => ERBB2 {O4'-phospho-tyrosine at 1139, O4'-phospho-tyrosine at 1248}
Takes place in: plasma membrane

Step 355: Phosphorylation
Equation: PKM2 => PKM2 {O4'-phospho-tyrosine at 105}
Takes place in: cytoplasm

Step 356: Phosphorylation
Equation: DDX6 => DDX6 {O4'-phospho-tyrosine at 473}

Step 357: Phosphorylation
Equation: PRKAA1 => PRKAA1 {O-phospho-threonine at 183}
Takes place in: cytoplasm

Step 358: Ubiquitination
Equation: EPN2 => EPN2 {ubiquitinated lysine}
Takes place in: Endosome

Step 359: Phosphorylation
Equation: ATP1A1 => ATP1A1 {O4'-phospho-tyrosine at 260, O4'-phospho-tyrosine at 55, O4'-phospho-tyrosine at 10}
Takes place in: cytoplasm

Step 360: Phosphorylation
Equation: KIAA1217 => KIAA1217 {O4'-phospho-tyrosine at 393, O4'-phospho-tyrosine at 837, O4'-phospho-tyrosine at 244}

Step 361: Phosphorylation
Equation: RBCK1 => RBCK1 {O4'-phospho-tyrosine at 330}
Takes place in: cytoplasm

Step 362: Phosphorylation
Equation: PLD2 => PLD2 {O-phospho-serine at 134}
Takes place in: cytoplasm
Enzyme or catalyst: CDK5
References, PMID: 18625302

Step 363: Phosphorylation
Equation: FRS2 => FRS2 {O-phospho-threonine at 256}
Takes place in: cytoplasm
Enzyme or catalyst: MAPK1
References, PMID: 19652666

Step 364: Phosphorylation
Equation: ACTR3 => ACTR3 {phosphorylated}

Step 365: Phosphorylation
Equation: TOM1L2 => TOM1L2 {O4'-phospho-tyrosine at 200, O4'-phospho-tyrosine at 404, O4'-phospho-tyrosine at 192}

Step 366: Phosphorylation
Equation: CD59 => CD59 {O4'-phospho-tyrosine at 29, O4'-phospho-tyrosine at 86}
Takes place in: cytoplasm

Step 367: Phosphorylation
Equation: ZDHHC5 => ZDHHC5 {O4'-phospho-tyrosine at 630}

Step 368: Phosphorylation
Equation: BAIAP2L1 => BAIAP2L1 {O4'-phospho-tyrosine at 274}

Step 369: Phosphorylation
Equation: BCAR1 => BCAR1 {phosphorylated}
Takes place in: cytoplasm
Enzyme or catalyst: SRC
References, PMID: 15272013

Step 370: Phosphorylation
Equation: RAF1 => RAF1 {O-phospho-serine at 259}
Takes place in: cytoplasm
Enzyme or catalyst: AKT1
References, PMID: 10576742

Step 371: Phosphorylation
Equation: TFRC => TFRC {O4'-phospho-tyrosine at 20}

Step 372: Phosphorylation
Equation: MAP3K3 => MAP3K3 {phosphorylated}
Takes place in: cytoplasm
Enzyme or catalyst: MAP3K3
References, PMID: 10593883

Step 373: Phosphorylation
Equation: ERBB3 => ERBB3 {O4'-phospho-tyrosine at 1289}

Step 374: Phosphorylation
Equation: PTPRA => PTPRA {O4'-phospho-tyrosine at 798}
Takes place in: cytoplasm

Step 375: Phosphorylation
Equation: MAP2K2 => MAP2K2 {phosphorylated}
Takes place in: cytoplasm
Enzyme or catalyst: MAP2K2
References, PMID: 8226933

Step 376: Phosphorylation
Equation: GSN => GSN {phosphorylated}

Step 377: Ubiquitination
Equation: TNK2 => TNK2 {ubiquitinated lysine}
Takes place in: cytoplasm
Enzyme or catalyst: NEDD4
References, PMID: 20086093

Step 378: Phosphorylation
Equation: TNK2 => TNK2 {O4'-phospho-tyrosine at 937, O4'-phospho-tyrosine at 596, O4'-phospho-tyrosine at 938}
Takes place in: cytoplasm

Step 379: Phosphorylation
Equation: EEF1A2 => EEF1A2 {O4'-phospho-tyrosine at 141, O4'-phospho-tyrosine at 29}

Step 380: Phosphorylation
Equation: EPS15 => EPS15 {O4'-phospho-tyrosine at 849}
Takes place in: cytoplasm

Step 381: Phosphorylation
Equation: CRKL => CRKL {O4'-phospho-tyrosine at 207, O4'-phospho-tyrosine at 251}

Step 382: Phosphorylation
Equation: STAT1 => STAT1 {O-phospho-serine at 727}
Takes place in: cytoplasm
Enzyme or catalyst: AKT1
References, PMID: 15284024

Step 383: Phosphorylation
Equation: FAM59A (GAREM1) => FAM59A (GAREM1) {O4'-phospho-tyrosine at 74, O4'-phospho-tyrosine at 105, O4'-phospho-tyrosine at 700, O4'-phospho-tyrosine at 453}
Takes place in: cytoplasm

Step 384: Phosphorylation
Equation: ACTR2 => ACTR2 {phosphorylated}

Step 385: Phosphorylation
Equation: CAV2 => CAV2 {O4'-phospho-tyrosine at 27, O4'-phospho-tyrosine at 19}
Takes place in: cytoplasm
Enzyme or catalyst: SRC
References, PMID: 15504032

Step 386: Phosphorylation
Equation: SDPR (CAVIN2) => SDPR (CAVIN2) {O4'-phospho-tyrosine at 399, O4'-phospho-tyrosine at 395}

Step 387: Phosphorylation
Equation: NOS3 => NOS3 {O-phospho-serine at 114}
Takes place in: cytoplasm

Step 388: Phosphorylation
Equation: ELK1 => ELK1 {phosphorylated}
Takes place in: cytoplasm
Enzyme or catalyst: MAPK1
References, PMID: 8586671

Step 389: Phosphorylation
Equation: DYRK1B => DYRK1B {O4'-phospho-tyrosine at 273}
Takes place in: cytoplasm

Step 390: Phosphorylation
Equation: MAP2K1 => MAP2K1 {phosphorylated}
Takes place in: cytoplasm

Step 391: Phosphorylation
Equation: AKT1 => AKT1 {O-phospho-serine at 473, O-phospho-threonine at 308}
Takes place in: cytoplasm

Step 392: Phosphorylation
Equation: GIT2 => GIT2 {phosphorylated}
Takes place in: cytoplasm

Step 393: Phosphorylation
Equation: RFXANK => RFXANK {phosphorylated}
Takes place in: cytoplasm
Enzyme or catalyst: RAF1
References, PMID: 10329666

Step 394: Phosphorylation
Equation: RGS16 => RGS16 {O4'-phospho-tyrosine at 168, O4'-phospho-tyrosine at 177}
Takes place in: cytoplasm
Enzyme or catalyst: EGFR
References, PMID: 11602604

Step 395: Phosphorylation
Equation: SPRY4 => SPRY4 {O4'-phospho-tyrosine at 75}
Takes place in: cytoplasm

Step 396: Phosphorylation
Equation: ABL2 => ABL2 {O4'-phospho-tyrosine at 439}

Step 397: Phosphorylation
Equation: DAPP1 => DAPP1 {O4'-phospho-tyrosine at 139}
Takes place in: cytoplasm

Step 398: Phosphorylation
Equation: LDHA => LDHA {O4'-phospho-tyrosine at 239}
Takes place in: cytoplasm

Step 399: Phosphorylation
Equation: JUN => JUN {O-phospho-serine at 73, O-phospho-serine at 63}
Takes place in: cytoplasm

Step 400: Phosphorylation
Equation: TNS3 => TNS3 {O4'-phospho-tyrosine at 601, O4'-phospho-tyrosine at 855, O-phospho-serine at 332, O4'-phospho-tyrosine at 780, O4'-phospho-tyrosine at 354, O-phospho-serine at 776}

Step 401: Phosphorylation
Equation: PDLIM4 => PDLIM4 {O4'-phospho-tyrosine at 316}
Takes place in: cytoplasm

Step 402: Phosphorylation
Equation: STK11 => STK11 {O-phospho-serine at 428}
Takes place in: cytoplasm

Step 403: Phosphorylation
Equation: SRI => SRI {phosphorylated}
Takes place in: cytoplasm

Step 404: Phosphorylation
Equation: CDH2 => CDH2 {phosphorylated}
Takes place in: cytoplasm

Step 405: Phosphorylation
Equation: KRT5 => KRT5 {O4'-phospho-tyrosine at 60, O4'-phospho-tyrosine at 66}
Takes place in: plasma membrane

Step 406: Ubiquitination
Equation: EGFR => EGFR {ubiquitinated lysine}
Takes place in: cytoplasm
Enzyme or catalyst: CBL
References, PMID: 19531065, 15465819

Step 407: Phosphorylation
Equation: PDZD11 => PDZD11 {O4'-phospho-tyrosine at 7, O4'-phospho-tyrosine at 10}
Takes place in: cytoplasm

Step 408: Phosphorylation
Equation: HSPE1 => HSPE1 {O4'-phospho-tyrosine at 76}
Takes place in: cytoplasm

Step 409: Phosphorylation
Equation: LSR => LSR {O4'-phospho-tyrosine at 372}

Step 410: Phosphorylation
Equation: TNK2 => TNK2 {O4'-phospho-tyrosine at 937}
Takes place in: cytoplasm

Step 411: Phosphorylation
Equation: PDGFRB => PDGFRB {O4'-phospho-tyrosine at 716}
Takes place in: cytoplasm

Pathway: EGFR1
NetPath / Institute of Bioinformatics